Curated chemical-gene interactions, Comparative Toxicogenomics Database
Organism: Cynoglossus semilaevis

Interactions in context:
- [lipoteichoic acid co-treated with the compound] results in increased expression of IKZF1 mRNA (PMID 21069465)
- [lipoteichoic acid co-treated with the compound] results in increased expression of IL1B mRNA (PMID 21069465)
- [lipoteichoic acid co-treated with the compound] results in increased expression of TNF mRNA (PMID 21069465)

Compound: Lipopolysaccharides (MeSH D008070)
